fenvalerate
Danio rerio, Comparative Toxicogenomics Database, MeSH C017690

Fenvalerate results in decreased expression of mRNA:
- dlx2a, ogg1 (PMID 20570613)
- gstm.1 (PMID 30553213)
- slc6a3 (PMID 31995874)

Fenvalerate results in increased expression of mRNA:
- prkn, uchl1 (PMID 31734597)
- hspb11 (PMID 27029555)

Fenvalerate results in decreased expression of protein:
- sqstm1, th (PMID 31734597)

Fenvalerate results in decreased phosphorylation of protein:
- mtor (PMID 31734597)

Interactions in context:
- SB 203580 inhibits the reaction [fenvalerate results in decreased phosphorylation of MTOR protein] (PMID 31734597)
- 3-methyladenine inhibits the reaction [fenvalerate results in decreased expression of SQSTM1 protein] (PMID 31734597)
- SB 203580 inhibits the reaction [fenvalerate results in decreased expression of SQSTM1 protein] (PMID 31734597)
- 3-methyladenine inhibits the reaction [fenvalerate results in decreased expression of TH protein] (PMID 31734597)
- SB 203580 inhibits the reaction [fenvalerate results in decreased expression of TH protein] (PMID 31734597)

Effects on cell and tissue processes:
- fenvalerate results in increased carboxylic ester hydrolase activity, in Embryo, Nonmammalian (PMID 30553213)
- fenvalerate results in increased cell death, in Hypothalamus (PMID 31734597)
- 3-methyladenine inhibits the reaction [[fenvalerate affects dopamine metabolic process] which results in decreased abundance of Dopamine], in Embryo, Nonmammalian (PMID 31734597)
- fenvalerate affects dopamine metabolic process, in Embryo, Nonmammalian (PMID 31734597)
- [fenvalerate affects dopamine metabolic process] which results in decreased abundance of Dopamine, in Embryo, Nonmammalian (PMID 31734597)
- fenvalerate affects embryo development, in Embryo, Nonmammalian (PMID 31734597)
- fenvalerate affects embryo development, in Embryo, Nonmammalian, Pericardium (PMID 31734597)
- fenvalerate affects embryo development, in Embryo, Nonmammalian, Liver (PMID 31734597)
- fenvalerate affects embryo development, in Embryo, Nonmammalian, Yolk Sac (PMID 31734597)
- fenvalerate affects hatching, in Embryo, Nonmammalian (PMID 31995874)
- fenvalerate affects locomotory behavior, in Embryo, Nonmammalian (PMID 31995874)
- fenvalerate results in decreased muscle structure development, in Embryonic Structures (PMID 27029555)
- 3-methyladenine inhibits the reaction [fenvalerate affects neuromuscular process controlling posture], in Embryo, Nonmammalian (PMID 31734597)
- fenvalerate affects neuromuscular process controlling posture, in Embryo, Nonmammalian (PMID 31734597)
- SB 203580 inhibits the reaction [fenvalerate affects neuromuscular process controlling posture], in Embryo, Nonmammalian (PMID 31734597)
- fenvalerate affects pigmentation, in Embryo, Nonmammalian (PMID 31734597)
- 3-methyladenine inhibits the reaction [fenvalerate results in increased protein lipidation], in Embryo, Nonmammalian (PMID 31734597)
- fenvalerate results in increased protein lipidation, in Embryo, Nonmammalian (PMID 31734597)
- SB 203580 inhibits the reaction [fenvalerate results in increased protein lipidation], in Embryo, Nonmammalian (PMID 31734597)
- fenvalerate affects reactive oxygen species metabolic process, in Embryo, Nonmammalian (PMID 30553213)
- [fenvalerate affects reactive oxygen species metabolic process] which results in increased abundance of Reactive Oxygen Species, in Embryo, Nonmammalian (PMID 30553213)
- 3-methyladenine inhibits the reaction [fenvalerate results in decreased swimming behavior] (PMID 31734597)
- fenvalerate affects swimming behavior, in Embryo, Nonmammalian (PMID 30553213)
- fenvalerate results in decreased swimming behavior (PMID 31734597)
- SB 203580 inhibits the reaction [fenvalerate results in decreased swimming behavior] (PMID 31734597)
